HTT: pathway-derived functional interactions
Reactome functional interaction network. Organism: Homo sapiens.

- HTT acts on [catalysis, same complex] ARPC1A, ARPC1B, ARPC5, ARPC5L, TUBB, TUBB1, TUBB2A, TUBB2B, TUBB3, TUBB4A, TUBB4B, TUBB6, TUBB8.
- HTT acts on [catalysis] CASP3, RAC1, RHOG, RHOJ, RHOQ, TP53, TP63, TP73.
- HTT is acted on by [catalysis] AKT2, AKT3, ARF1, ARF3, ARF4, ARF5, ARF6, ARFIP2, ARL1, ARL4A, ARL4C, ARL4D, CAPN1, CAPN10, CAPN11, CAPN12, CAPN2, CAPN3, CAPN6, CAPN7, CAPN9, CAPNS2.
- HTT is acted on by [expression control] TFAP2A.
- HTT is functionally linked, without direction, to [same complex, shared input] ACTA1, ACTA2, ACTB, ACTBL2, ACTC1, ACTG1, ACTG2, ACTR2, AP2A1, AP2A2, CREBBP, EP300, GAPDH, GRIK1, GRIK2, GRIK3, GRIK4, GRIK5, GRIN1, GRIN2A, GRIN2B, GRIN2C, GRIN2D, GRIN3A, HAP1, HIP1, MECP2.
- HTT is functionally linked, without direction, to [same complex] DCTN1, DNAH3, DNAH5, DNAH7, DNAH8, DNAI2, DNAL4, DYNC1H1, DYNC1I1, DYNC1I2, DYNC1LI1, DYNC1LI2, DYNLL1, DYNLL2, NCOR1, NCOR2, SH3GL3, SIN3B, TAF4.